Caption: Schematic for analytical methods used to delineate between hydroxycinnamates, p-coumarate and ferulate, on lignin versus on polysaccharides. (a) The derivatization following by reductive cleavage (DFRC) method cleaves lignin ethers while leaving the γ-esters intact, releasing quantifiable, lignin-diagnostic acylated units, the monolignol dihydro-p-coumarate ester conjugates 8. (b) Mild hydrolysis cleaves arabinose units from arabinoxylans and, at least in large part, leaves esters intact, therefore releasing 5-O-p-coumaroyl arabinose 10 and 5-O-feruloyl arabinose 11. Free p-coumaric and ferulic acids are also released and detected/quantitated; the p-coumarate may derive from either its ester on lignin or arabinoxylan, but compounds 10 and 11 are specifically derived from acylated arabinoxylan.
Paper: p-Coumaroyl-CoA:monolignol transferase (PMT) acts specifically in the lignin biosynthetic pathway in Brachypodium distachyon. Deborah L Petrik, et al. Plant J. 2014 Mar;77(5):713-726. PMC4282527, Figure 5
Pathway figure: Schematic for analytical methods used to delineate between hydroxycinnamates, p-coumarate and ferulate, on lignin versus on polysaccharides
